ModelSEED biochemistry: compounds

cyanidin 3-O-[6-O-(4-O-beta-D-glucosyl-p-coumaroyl)-2-O-(beta-D-xylosyl)-beta-D-glucosyl]-5-O-(6-O-malonyl-beta-D-glucoside) (cpd31896): formula C50H55O30, charge -1, mass 1135.966; SMILES O=C([O-])CC(=O)OC[C@H]1O[C@@H](Oc2cc([O-])cc3[o+]c(-c4ccc(O)c(O)c4)c(O[C@@H]4O[C@H](COC(=O)/C=C/c5ccc(O[C@@H]6O[C@H](CO)[C@@H](O)[C@H](O)[C@H]6O)cc5)[C@@H](O)[C@H](O)[C@H]4O[C@@H]4OC[C@@H](O)[C@H](O)[C@H]4O)cc23)[C@H](O)[C@@H](O)[C@@H]1O; InChIKey NXTHTMNXJOEVLR-RBRVVFPSSA-M; synonyms 5-{[6-O-(carboxylatoacetyl)-beta-D-glucopyranosyl]oxy}-2-(3,4-dihydroxyphenyl)-7-oxidochromenium-3-yl 6-O-{(2E)-3-[4-(beta-D-glucopyranosyloxy)phenyl]prop-2-enoyl}-2-O-beta-D-xylopyranosyl-beta-D-glucopyranoside; anthocyanin A8; cyanidin 3-O-[2''-O-(xylosyl) 6''-O-(p-coumaroyl)glucoside]-5-O-malonylglucoside; cyanidin 3-O-[6-O-(4-O-beta-D-glucopyranosyl-p-coumaroyl)-2-O-(beta-D-xylopyranosyl)-beta-D-glucopyranosyl]-5-O-(6-O-malonyl-beta-D-glucopyranoside)(1-); MetaCyc CPD-15234; ChEBI 72650; reaction: 1-O-Sinapoyl-beta-D-glucose + cyanidin 3-O-[6-O-(4-O-beta-D-glucosyl-p-coumaroyl)-2-O-(beta-D-xylosyl)-beta-D-glucosyl]-5-O-(6-O-malonyl-beta-D-glucoside) <=> D-Glucose + cyanidin 3-O-[2-O-(2-O-(sinapoyl)-bata-D-xylopyranosyl) 6-O-(4-O-(beta-D-glucopyranosyl)-p-coumaroyl-bata-D-glucopyranoside] 5-O-[6-O-(malonyl) bata-D-glucopyranoside] (rxn42245)
D-Gal-ol (cpd31897): synonyms 1:aldi; Gal-ol; o-dgal-HEX-0:0; open-Gal; MetaCyc O-DGAL-HEX-0:0, O-DGAL-HEX-0:0_1:ALDI
(2Z,6E)-2,6-dimethylocta-2,6-diene-1,8-diol (cpd31901): formula C10H18O2, charge 0, mass 170.251; SMILES C/C(=C/CC/C(C)=C/CO)CO; InChIKey PREUOUJFXMCMSJ-KWNZIKDBSA-N; synonyms 9-hydroxygeraniol; MetaCyc CPD-15953; reaction: NADPH + O2 + H+ + Geraniol => H2O + NADP + (2Z,6E)-2,6-dimethylocta-2,6-diene-1,8-diol (rxn40624)
acetophenone hydrazone (cpd31904): formula C8H10N2, charge 0, mass 134.18; SMILES C/C(=N\N)c1ccccc1; InChIKey LEXOZHHIDPMMAC-JXMROGBWSA-N; MetaCyc CPD-17675; reaction: H2O + 4-hydroxybenzoate 1-phenylethylidene <=> H+ + 4-Hydroxybenzoate + acetophenone hydrazone (rxn48002)
butyl butanoate (cpd31907): formula C8H16O2, charge 0, mass 144.213; SMILES CCCCOC(=O)CCC; InChIKey XUPYJHCZDLZNFP-UHFFFAOYSA-N; synonyms n-butyl butanoate; n-butyl butyrate; n-butyric n-butyl ester; MetaCyc CPD-19960; ChEBI 87429; reaction: Butyryl-CoA + n-Butanol <=> CoA + butyl butanoate (rxn44915)
(1S,4E,8E,12E)-2,2,5,9,13-pentamethylcyclopentadeca-4,8,12-trien-1-ol (cpd31909): formula C20H34O, charge 0, mass 290.488; SMILES C/C1=C\CC/C(C)=C/CC(C)(C)[C@@H](O)CC/C(C)=C/CC1; InChIKey BAHYVRQOLFYWAA-CRVSJLGISA-N; MetaCyc CPD-16931; ChEBI 82801; reaction: H2O + Geranylgeranyl diphosphate => PPi + (1S,4E,8E,12E)-2,2,5,9,13-pentamethylcyclopentadeca-4,8,12-trien-1-ol (rxn47334)
N-acetyl-alpha-D-galactosaminyl-(1,3)-[alpha-L-fucosyl-(1,2)]-D-galactose (cpd31912): formula C20H35NO15, charge 0, mass 529.494; SMILES CC(=O)N[C@H]1[C@@H](O[C@H]2[C@@H](O)[C@@H](CO)OC(O)[C@@H]2O[C@@H]2O[C@@H](C)[C@@H](O)[C@@H](O)[C@@H]2O)O[C@H](CO)[C@H](O)[C@@H]1O; InChIKey HUMHYXGDUOGHTG-HEZXSMHISA-N; MetaCyc CPD-19700; reaction: H2O + N-Acetyl-alpha-D-galactosaminyl-(1,3)-[alpha-L-fucosyl-(1,2)]-D- galactoside <=> Alcohols + N-acetyl-alpha-D-galactosaminyl-(1,3)-[alpha-L-fucosyl-(1,2)]-D-galactose (rxn46650)
[2,3,4-tri-O-methyl-alpha-L-fucopyranosyl-(1->3)-alpha-L-rhamnopyranosyl-(1->3)-2-O-methyl-alpha-L-rhamnopyranosyl] dimycocerosyl phenol-phthiotriol (cpd31915): formula C116H216O18, charge 0, mass 1898.972; SMILES CCCCCCCCCCCCCCCCCCC(C)CC(C)CC(C)CC(C)C(=O)OC(CCCCCCCCCCCCCCCCc1ccc(O[C@@H]2O[C@@H](C)[C@H](O)[C@@H](O[C@@H]3O[C@@H](C)[C@H](O)[C@@H](O[C@@H]4O[C@@H](C)[C@@H](OC)[C@@H](OC)[C@@H]4OC)[C@H]3O)[C@H]2OC)cc1)CC(CCCCC(C)C(O)CC)OC(=O)C(C)CC(C)CC(C)CC(C)CCCCCCCCCCCCCCCCCC; InChIKey ZXCDECVMTOWWKI-CAXGTIPOSA-N; MetaCyc CPD-18652
2,3-diacetamido-2,3-dideoxy-alpha-D-mannuronate (cpd31920): formula C10H15N2O7, charge -1, mass 275.238; SMILES CC(=O)N[C@H]1[C@H](O)[C@@H](C(=O)[O-])O[C@H](O)[C@H]1NC(C)=O; InChIKey SOXOUCOZZYMXPU-FVAYPZGXSA-M; synonyms 2,3-diacetamido-2,3-dideoxy-alpha-D-mannuronic acid; ManpNAc3NAcA; alpha-D-ManNAc3NAcA; MetaCyc CPD-14608
1',4'-trans-diol abscisate (cpd31922): formula C15H21O4, charge -1, mass 265.328; SMILES CC1=C[C@@H](O)CC(C)(C)[C@@]1(O)/C=C/C(C)=C\C(=O)[O-]; InChIKey MWGXQVSTMXPXIW-FUZQYHGZSA-M; synonyms 1',4'-trans-diol abscisic acid; MetaCyc CPD-20095
CGA 214373 (cpd31924): formula C16H18N2O2, charge 0, mass 270.33; SMILES COC(=O)c1cncn1[C@@H]1c2ccccc2CC1(C)C; InChIKey LDWLDRDKNBEKMZ-CQSZACIVSA-N; synonyms R-(-)-methyl-1-(2,2-dimethylindan-1-yl)-imidazole-5-carboxylate; methyl-1-(2,2-dimethylindan-1R-yl)-imidazole-5-carboxylate; MetaCyc CPD-19594
4-O-beta-D-mannopyranosyl-N-acetyl-D-glucosamine (cpd31925): formula C14H25NO11, charge 0, mass 383.352; SMILES CC(=O)N[C@H]1C(O)O[C@H](CO)[C@@H](O[C@@H]2O[C@H](CO)[C@@H](O)[C@H](O)[C@@H]2O)[C@@H]1O; InChIKey KFEUJDWYNGMDBV-KTNASFDVSA-N; synonyms (GlcNAc)1 (Man)1; 2-acetamido-2-deoxy-4-O-beta-D-mannopyranosyl-D-glucopyranose; Manbeta1-4GlcNAc; WURCS=2.0/2,2,1/[a2122h-1x_1-5_2*NCC/3=O][a1122h-1b_1-5]/1-2/a4-b1; beta-D-Man-(1->4)-D-GlcNAc; beta-D-mannopyranosyl-(1->4)-2-acetamido-2-deoxy-D-glucopyranose; beta-D-mannosyl-(1->4)-N-acetyl-D-glucosamine; MetaCyc CPD-16181; ChEBI 76821; reaction: Phosphate + 4-O-beta-D-mannopyranosyl-N-acetyl-D-glucosamine <=> N-Acetyl-D-glucosamine + D-Mannose1-phosphate (rxn46890)
4-acetamido-4,6-dideoxy-beta-L-galactose (cpd31926): formula C8H15NO5, charge 0, mass 205.21; SMILES CC(=O)N[C@H]1[C@@H](O)[C@H](O)[C@@H](O)O[C@H]1C; InChIKey LMIZXKMXHCOVTQ-JVEFNUALSA-N; MetaCyc CPD-20772
(2R)-2-hydroxy-3-oxopropane 1-sulfonate (cpd31928): formula C3H5O5S, charge -1, mass 153.129; SMILES O=C[C@@H](O)CS(=O)(=O)[O-]; InChIKey GVEIZEMJOBQMCQ-GSVOUGTGSA-M; synonyms (2R)-3-sulfolactaldehyde; D-3-sulfolactaldehyde; MetaCyc CPD-16503
S-benzyl-L-cysteine p-nitroanilide (cpd31930): formula C16H18N3O3S, charge 1, mass 332.396; SMILES [NH3+][C@@H](CSCc1ccccc1)C(=O)Nc1ccc([N+](=O)[O-])cc1; InChIKey HOZQMLJHNCMSRC-HNNXBMFYSA-O; MetaCyc CPD-21237
6-deoxy-L-talose (cpd31932): formula C6H12O5, charge 0, mass 164.158; SMILES C[C@@H]1OC(O)[C@H](O)[C@H](O)[C@@H]1O; InChIKey SHZGCJCMOBCMKK-CGDLOXFJSA-N; synonyms L-pneumose; MetaCyc CPD-15589
hapalindole A (cpd31933): formula C21H23ClN2, charge 0, mass 338.879; SMILES [C-]#[N+][C@@H]1[C@H]2c3c[nH]c4cccc(c34)C(C)(C)[C@H]2C[C@@H](Cl)[C@]1(C)C=C; InChIKey UGBGKUYYYCTXAK-DJNKVENRSA-N; MetaCyc CPD-20793
methyl phomopsenoate (cpd31934): formula C21H30O3, charge 0, mass 330.466; SMILES COC(=O)[C@H]1CCC2=C(C)C(=O)C[C@H]3[C@@H]4C(C)(C)CC[C@]4(C)C[C@@]213; InChIKey PYIWJULOBQCXEN-ZCTIPADRSA-N; MetaCyc CPD-18471; reaction: phomopsene => methyl phomopsenoate (rxn46701)
(R)-4-O-methylnorlaudanosoline (cpd31936): formula C17H20NO4, charge 1, mass 302.349; SMILES COc1ccc(C[C@H]2[NH2+]CCc3cc(O)c(O)cc32)cc1O; InChIKey MGQLHNKARZOXFH-CYBMUJFWSA-O; synonyms (R)-4-O-methyltetrahydropapaveroline; MetaCyc CPD-21517
(2R,3R,4S,5R)-2,3,4,5,6-pentahydroxyhexanoic acid (cpd31939): formula C6H11O7, charge -1, mass 195.149; SMILES O=C([O-])[C@H](O)[C@H](O)[C@@H](O)[C@H](O)CO; InChIKey RGHNJXZEOKUKBD-KKQCNMDGSA-M; synonyms D-gulonate; D-gulonic acid; MetaCyc CPD-16836
alpha-naphthyl propionate (cpd31941): formula C13H12O2, charge 0; SMILES CCC(=O)Oc1cccc2ccccc12; InChIKey FRXPDEZCWCPLIH-UHFFFAOYSA-N; synonyms naphthalen-1-yl propanoate; MetaCyc CPD0-2590
beta-elemene (cpd31942): formula C16H26, charge 0, mass 218.381; SMILES C=C[C@]1(C)CCC[C@@H](C(=C)C)CC1C(=C)C; InChIKey RCEIWFFWCBNVIO-YTPLPTRZSA-N; MetaCyc CPD-16774
(Z)-nithiazine (cpd31943): formula C5H8N2O2S, charge 0, mass 160.19; SMILES O=C([O-])[NH+]=C1NCCCS1; InChIKey SACOUNYCLOIUNQ-UHFFFAOYSA-N; synonyms (E)-nithiazine; MetaCyc CPD-20986, E-nithiazine, Z-nithiazine
A47934 (cpd31944): formula C58H43Cl3N7O21S, charge -1, mass 1312.431; SMILES [NH3+][C@@H]1C(=O)N[C@@H]2Cc3ccc(c(Cl)c3)Oc3cc4cc(c3O)Oc3ccc(cc3Cl)[C@@H](O)[C@@H]3NC(=O)[C@H](NC(=O)[C@@H]4NC(=O)[C@@H](NC2=O)c2cc(O)cc(c2)Oc2cc1ccc2OS(=O)(=O)[O-])c1cc(Cl)c(O)c(c1)-c1c(O)cc(O)cc1[C@@H](C(=O)[O-])NC3=O; InChIKey HRGFAEUWEMDRRZ-QNWDDCRBSA-M; MetaCyc CPD-15750; reaction: Adenosine 3-5-bisphosphate + A47934 => 3-phosphoadenylylsulfate + desulfo-A47934 (rxn43143)
4H-1-benzopyran-4-one, 7-hydroxy-2-(4-hydroxyphenyl)-8-methoxy- (cpd31946): formula C16H11O5, charge -1, mass 284.268; SMILES COc1c([O-])ccc2c(=O)cc(-c3ccc(O)cc3)oc12; InChIKey TUAQTVHCVXGYKM-UHFFFAOYSA-M; synonyms 7,4'-dihydroxy, 8-methoxyflavone; MetaCyc CPD-15481; reaction: S-Adenosyl-L-methionine + 4H-1-benzopyran-4-one, 7,8-dihydroxy-2-(4-hydroxyphenyl)- <=> S-Adenosyl-homocysteine + H+ + 4H-1-benzopyran-4-one, 7-hydroxy-2-(4-hydroxyphenyl)-8-methoxy- (rxn40646)
10-epi-cubebol (cpd31948): formula C15H26O, charge 0, mass 222.37; SMILES CC(C)[C@@H]1CC[C@H](C)[C@@]23CC[C@](C)(O)[C@@H]2[C@@H]13; InChIKey KONGRWVLXLWGDV-RODWMJHOSA-N; synonyms (-)-10-epicubebol; (3S,3aR,3bR,4S,7S,7aR)-3,7-dimethyl-4-(propan-2-yl)octahydro-1H-cyclopenta[1,3]cyclopropa[1,2]benzen-3-ol; MetaCyc CPD-20215; ChEBI 138045; reaction: H2O + Farnesyldiphosphate <=> PPi + 10-epi-cubebol (rxn41903)
5,7-bis(acetamido)-3,5,7,9-tetradeoxy-L-glycero-beta-L-manno-2-nonulopyranosonic acid (cpd31949): formula C13H21N2O8, charge -1, mass 333.317; SMILES CC(=O)N[C@H]([C@@H]1O[C@@](O)(C(=O)[O-])C[C@H](O)[C@@H]1NC(C)=O)[C@H](C)O; InChIKey ZJOSXOOPEBJBMC-RDDKKDHWSA-M; synonyms 5,7-diacetamido-3,5,7,9-tetradeoxy-L-glycero-beta-L-manno-nonulosonate; 5,7-diacetamido-3,5,7,9-tetradeoxy-L-glycero-beta-L-manno-nonulosonic acid; MetaCyc CPD-18469
6,8'-diapocarotene-6,8'-dial (cpd31950): formula C22H26O2, charge 0, mass 322.446; SMILES C/C(C=O)=C\C=C\C(C)=C\C=C\C=C(C)\C=C\C=C(C)\C=C\C=O; InChIKey HADDAGQXXLLFSE-VOSMWNACSA-N; MetaCyc CPD-21155
dihydrochalcone (cpd31951): formula C15H14O, charge 0, mass 210.275; SMILES O=C(CCc1ccccc1)c1ccccc1; InChIKey QGGZBXOADPVUPN-UHFFFAOYSA-N; MetaCyc CPD-20025
phenyl N-acetyl-beta-D-glucosaminide (cpd31952): formula C14H19NO6, charge 0, mass 297.307; SMILES CC(=O)N[C@H]1[C@H](Oc2ccccc2)O[C@H](CO)[C@@H](O)[C@@H]1O; InChIKey ZUJDLWWYFIZERS-DHGKCCLASA-N; MetaCyc CPD-20965
2-hydroxywybutosine (cpd31953): formula C20H25N6O10, charge -1, mass 509.452; SMILES COC(=O)NC(C(=O)[O-])C(O)Cc1c(C)nc2n(C)c3c(ncn3[C@@H]3O[C@H](CO)[C@@H](O)[C@H]3O)c(=O)n12; InChIKey SCPHBBZWZRZNKJ-HTICZZFASA-M; MetaCyc CPD-15536
CDP group (cpd31954): formula C9H13N3O11P2, mass 401.163; MetaCyc CDP-GROUP
indol-7-one (cpd31957): formula C8H5NO, charge 0, mass 131.134; SMILES O=C1C=CC=C2C=CN=C12; InChIKey UVDGWJRJTOCJTR-UHFFFAOYSA-N; MetaCyc CPD-18142
mycinamicin I (cpd31958): formula C37H62NO12, charge 1, mass 712.896; SMILES CC[C@H]1OC(=O)/C=C/[C@H](C)[C@@H](O[C@@H]2O[C@H](C)C[C@H]([NH+](C)C)[C@H]2O)[C@@H](C)C[C@@H](C)C(=O)/C=C/[C@@H]2O[C@H]2[C@@H]1CO[C@@H]1O[C@H](C)[C@@H](O)[C@@H](OC)[C@H]1OC; InChIKey QABCJBNUVVMWAL-XNABIBRNSA-O; MetaCyc CPD-15940; reaction: NADPH + O2 + H+ + Mycinamicin IV => H2O + NADP + mycinamicin I (rxn40530)
isojusticidin B (cpd31959): formula C21H16O6, charge 0, mass 364.354; SMILES COc1ccc2cc3c(c(-c4ccc5c(c4)OCO5)c2c1OC)C(=O)OC3; InChIKey BBEFSDNXXNECSY-UHFFFAOYSA-N; MetaCyc CPD-20992; reaction: NAD + 7(8)-dihydroisojusticidin B => NADH + H+ + isojusticidin B (rxn43034)
IPC-2 (C26) (cpd31964): formula C50H99NO12P, charge -1, mass 937.305; SMILES CCCCCCCCCCCCCCCCCCCCCCCCCC(=O)N[C@@H](COP(=O)([O-])O[C@@H]1[C@H](O)[C@H](O)[C@@H](O)[C@H](O)[C@H]1O)[C@H](O)[C@H](O)CCCCCCCCCCCCCC; InChIKey ZAWCXEGDYSBAHF-UQQZGOFLSA-M; synonyms IPC-B (C26); inositol phosphoceramide B (C26); inositol-P-ceramide B (18:0/26:0); inositol-P-ceramide B (C26); MetaCyc CPD-16379
7,4'-dimethylmyricetin (cpd31967): formula C17H13O8, charge -1, mass 346.293; SMILES COc1cc(O)c2c(=O)c([O-])c(-c3cc(O)c(OC)c(O)c3)oc2c1; InChIKey CELGBKOELNGZSJ-UHFFFAOYSA-M; synonyms myricetin 7,4'-dimethyl ether; MetaCyc CPD-14934; reaction: S-Adenosyl-L-methionine + 7-O-methylmyricetin <=> S-Adenosyl-homocysteine + H+ + 7,4'-dimethylmyricetin (rxn42305)